Organism: Ovis aries (Sheep)

Member: Serine hydroxymethyltransferase, cytosolic, gene SHMT1, UniProt P35623, EC 2.1.2.1
  (6R)-5,10-methylene-5,6,7,8-tetrahydrofolate + glycine + H2O <=> (6S)-5,6,7,8-tetrahydrofolate + L-serine [RHEA:15481] PMID:7607226
  L-threo-3-phenylserine => benzaldehyde + glycine [RHEA:21712] PMID:921938
  L-allo-threonine => acetaldehyde + glycine [RHEA:26209]
  L-threonine => acetaldehyde + glycine [RHEA:19625]
  (3S)-3-hydroxy-N(6),N(6),N(6)-trimethyl-L-lysine => 4-(trimethylamino)butanal + glycine [RHEA:79695]
  (6R)-5,10-methenyltetrahydrofolate + H2O => (6S)-5-formyl-5,6,7,8-tetrahydrofolate + H(+) [RHEA:34767]
  Cofactors: pyridoxal 5'-phosphate
  Location: Cytoplasm. Nucleus
  Evidence for the pathway: by similarity

Pathway: Amino-acid degradation in Ovis aries (Sheep).
